Kinetic measurements of one enzymatic reaction
Escherichia coli: quinate/shikimate dehydrogenase (EC 1.1.1.282), ydiB (P0A6D5). Source: Structures of shikimate dehydrogenase AroE and its Paralog YdiB. A common structural framework for different activities (PMID 12637497).
  - forward direction; rate law Michaelis-Menten; pH 9, 20 °C; concentration(Quinate) 0.005 M, concentration(NADP+) 0.000125 to 0.004 M, concentration(unknown compound) 4e-08 M, Km(NADP+) 0.0005 M, kcat 0.05 s^-1
  - forward direction; rate law Michaelis-Menten; pH 9, 20 °C; Km(Quinate) 0.000555 M, concentration(NADP+) 0.005 M, concentration(unknown compound) 4e-08 M, kcat 0.05 s^-1, concentration(Quinate) 0.000125 to 0.004 M

Reaction: NADP+ + Quinate <-> H+ + NADPH + 3-Dehydroquinate (SABIO-RK)